GDE1 (glycerophosphodiester phosphodiesterase 1)
Signalling relations curated in SPIKE. Organism: Homo sapiens.

Downstream: GDE1 inhibits (-) PPM1D by mrna stability [Wan 2011, PMID 21741842] [ 0, PMID 20668064]
Downstream: GDE1 inhibits (-) CCNE1 by mrna stability [Wan 2011, PMID 21741842] [ 0, PMID 19117988]
Downstream: GDE1 inhibits (-) CCND1 by mrna stability [Bonci 2008, PMID 18931683] [Wan 2011, PMID 21741842]